Ortholog: mediator of RNA polymerase II transcription subunit 16
KEGG ortholog K15159
Symbol: MED16

[Pathways]
  Thyroid hormone signaling pathway (map04919)

[Diseases]
  Guillouet-Gordon syndrome (H02961)

[Functional classification]
  KEGG Orthology (KO) > Brite Hierarchies > Protein families: genetic information processing > Transcription machinery
  Transcription machinery > Eukaryotic type > RNA polymerase II system > Mediator complex > Tail

[Genes in model organisms]
  Homo sapiens (human): MED16
  Mus musculus (house mouse): Med16
  Drosophila melanogaster (fruit fly): MED16
  Rattus norvegicus (rat): Med16
  Danio rerio (zebrafish): med16

[Cross-references]
  GO: 0030375 0042809 0046966

[References]
  Ito M et al. Identity between TRAP and SMCC complexes indicates novel pathways for the function of nuclear receptors and diverse mammalian activators. Mol Cell 3:361-70 (1999) PMID:10198638
